MNXR118661: reaction in the MetaNetX namespace

Reaction: a [chaperone-ADP]-[disordered-form scaffold protein] complex (MNXM147923) + an [Fe-S cluster biosynthesis co-chaperone] (MNXM148054) + an [2Fe-2S] cluster protein (MNXM148887) + phosphate (MNXM9) = a [chaperone-ATP]-[co-chaperone]-[scaffold protein-(2Fe-2S)] complex (MNXM147924) + an apo-iron-sulfur protein (MNXM148911)
Not balanced or not checked.
Compounds:
- a [chaperone-ADP]-[disordered-form scaffold protein] complex (MNXM147923; metacycM:Chap-ADP-apo-SP-Complex)
- an [Fe-S cluster biosynthesis co-chaperone] (MNXM148054; metacycM:FeS-Cluster-Co-Chaperones)
- an [2Fe-2S] cluster protein (MNXM148887; metacycM:2Fe-2S-proteins)
- phosphate (MNXM9; chebi:43474), HO4P, charge -2, SMILES [H]OP(=O)([O-])[O-]
- a [chaperone-ATP]-[co-chaperone]-[scaffold protein-(2Fe-2S)] complex (MNXM147924; metacycM:Chap-ATP-Co-chaperone-SP-2Fe2S-Complex)
- an apo-iron-sulfur protein (MNXM148911; metacycM:Apo-FeS-cluster-proteins)

The same reaction in each source database:
- MetaCyc RXN-14390: a [chaperone-ATP]-[co-chaperone]-[scaffold protein-(2Fe-2S)] complex + an apo-iron-sulfur protein => a [chaperone-ADP]-[disordered-form scaffold protein] complex + an [Fe-S cluster biosynthesis co-chaperone] + an [2Fe-2S] cluster protein + phosphate
